PLK4: pathway-derived functional interactions
Reactome functional interaction network. Organism: Homo sapiens.

PLK4 acts on [catalysis] RAB8A.
PLK4 is acted on by [activation] SEPTIN2.
PLK4 is acted on by [catalysis, same complex, shared input] PLK1.
PLK4 is acted on by [expression control] E2F4.
PLK4 is functionally linked, without direction, to [same complex, shared input] AHI1, AJUBA, B9D1, B9D2, BORA, C2CD3, CC2D2A, CEP164, CEP83, CEP89, FBF1, HMMR, MARK4, MKS1, MZT1, MZT2A, MZT2B, NEDD1, NME7, NPHP1, NPHP4, NUMA1, RAB11A, RAB3IP, RPGRIP1L, SCLT1, TCTN1, TCTN2, TCTN3, TMEM216, TMEM67, TPX2, TTBK2, TUBG1, TUBG2, TUBGCP2, TUBGCP3, TUBGCP4, TUBGCP5, TUBGCP6.
PLK4 is functionally linked, without direction, to [same complex] ACTR1A, AKAP9, ALMS1, AURKA, CCP110, CDK1, CDK5RAP2, CEP131, CEP135, CEP152, CEP162, CEP192, CEP250, CEP290, CEP41, CEP43, CEP57, CEP63, CEP70, CEP72, CEP76, CEP78, CEP97, CETN2, CKAP5, CLASP1, CNTRL, CPAP, CSNK1D, CSNK1E, DCTN1, DCTN2, DCTN3, DYNC1H1, DYNC1I2, DYNLL1, HAUS1, HAUS2, HAUS3, HAUS4, HAUS5, HAUS6, HAUS7, HAUS8, HSP90AA1, IQCB1, KIF24, MAPRE1, NDE1, NEK2, NINL, ODF2, OFD1, PAFAH1B1, PCM1, PCNT, PPP2R1A, PRKACA, PRKAR2B, SDCCAG8, SFI1, SSNA1, TUBA1A, TUBA4A, TUBB, TUBB4A, TUBB4B, YWHAE, YWHAG.